NCSTN: innate immunity interactions
Curated in InnateDB. Organism: Homo sapiens.

- Complex of 3 interactors (physical association). experimental knowledge based, PMID 24914212